Organism: Homo sapiens
Source: DisGeNet, disease

Members (3):
- CACNA1S, KCNE3, SCN4A

Category: Hyperkalemic periodic paralysis